RHEA:55172: hexanoyl-CoA + 2-oxoglutarate + O2 = 2-hydroxyhexanoyl-CoA + succinate + CO2

Left side:
- hexanoyl-CoA [hexanoyl-CoA(4−)]: CHEBI:62620; formula C27H42N7O17P3S, charge -4; SMILES CCCCCC(=O)SCCNC(=O)CCNC(=O)[C@H](O)C(C)(C)COP(=O)([O-])OP(=O)([O-])OC[C@H]1O[C@@H](n2cnc3c(N)ncnc32)[C@H](O)[C@@H]1OP(=O)([O-])[O-]
- 2-oxoglutarate [2-oxoglutarate(2−)]: CHEBI:16810; formula C5H4O5, charge -2; SMILES O=C([O-])CCC(=O)C(=O)[O-]
- O2 [dioxygen]: CHEBI:15379; formula O2, charge 0; SMILES O=O
Right side:
- 2-hydroxyhexanoyl-CoA [2-hydroxyhexanoyl-CoA(4−)]: CHEBI:138630; formula C27H42N7O18P3S, charge -4; SMILES CCCCC(O)C(=O)SCCNC(=O)CCNC(=O)[C@H](O)C(C)(C)COP(=O)([O-])OP(=O)([O-])OC[C@H]1O[C@@H](n2cnc3c(N)ncnc32)[C@H](O)[C@@H]1OP(=O)([O-])[O-]
- succinate [succinate(2−)]: CHEBI:30031; formula C4H4O4, charge -2; SMILES O=C([O-])CCC(=O)[O-]
- CO2 [carbon dioxide]: CHEBI:16526; formula CO2, charge 0; SMILES O=C=O
Reaction SMILES (left to right): CCCCCC(=O)SCCNC(=O)CCNC(=O)[C@H](O)C(C)(C)COP(=O)([O-])OP(=O)([O-])OC[C@H]1O[C@@H](N2C=NC3=C2N=CN=C3N)[C@H](O)[C@@H]1OP(=O)([O-])[O-].O=C([O-])CCC(=O)C(=O)[O-].O=O>>CCCCC(O)C(=O)SCCNC(=O)CCNC(=O)[C@H](O)C(C)(C)COP(=O)([O-])OP(=O)([O-])OC[C@H]1O[C@@H](N2C=NC3=C2N=CN=C3N)[C@H](O)[C@@H]1OP(=O)([O-])[O-].O=C([O-])CCC(=O)[O-].O=C=O
Status: approved, chemically balanced.

Enzymes curated in Swiss-Prot (4 proteins, 4 organisms):
- Homo sapiens (Human): PHYH, Phytanoyl-CoA dioxygenase, peroxisomal (O14832; physiological direction left-to-right; experimental; PMID:12031666)
- Bos taurus (Bovine): PHYH, Phytanoyl-CoA dioxygenase, peroxisomal (O18778; physiological direction left-to-right; by similarity)
- Mus musculus (Mouse): Phyh, Phytanoyl-CoA dioxygenase, peroxisomal (O35386; physiological direction left-to-right; by similarity)
- Rattus norvegicus (Rat): Phyh, Phytanoyl-CoA dioxygenase, peroxisomal (P57093; physiological direction left-to-right; by similarity)

Literature: PMID:12031666
